EC 1.13.99.1: inositol oxygenase (BRENDA) (part 1 of 3)
Reaction: myo-inositol + O2 = D-glucuronate + H2O
Class: Oxidoreductases > Acting on single donors with incorporation of molecular oxygen (oxygenases) > Miscellaneous
Synonyms: EC 1.13.1.11, EC 1.99.2.6, Oxygenase, inositol, meso-Inositol oxygenase, Inositol oxygenase, MOO, MIOX, Kidney-specific protein 32, Myo-inositol oxygenase, Renal-specific oxidoreductase, InOx, MIOX4, MIOX1, MIOX2, MIOX5, renal-specific oxidoreductase/myo-inositol oxygenase, RSOR/MIOX, amyoinositol oxygenase, OsMIOX, GsMIOX1a, inositol oxygenase 1, AtMIOX, ppMIOX, mMIOX
KEGG pathways: Ascorbate and aldarate metabolism; Inositol phosphate metabolism
MetaCyc pathways: L-ascorbate biosynthesis VI (plants, myo-inositol pathway); UDP-alpha-D-glucuronate biosynthesis (from myo-inositol)

Protein:
- Rattus norvegicus, Sus scrofa, Bos taurus, Mus musculus, Homo sapiens, Arabidopsis thaliana, Mammalia, Triticum aestivum [Charalampous 1959, Moskala 1981, Reddy 1981a, Reddy 1981b, Koller 1979, Koller 1984, Graham 1985, Koller 1990, Reddy 1981c, Naber 1986, Brown 2006a, Arner 2006, Xing 2006a, Xing 2006b, Kim 2006, Kanter 2005, Nayak 2005, Brown 2006b, Xing 2006c, Thorsell 2008, Bollinger 2009, Yang 2010, Alford 2012, Senthilraja 2013, Nayak 2011]
- further papers [Siddique 2014a, Tominaga 2019, Alok 2020, Deng 2019, Mertoglu 2018]
- control group and diabetes group; Rattus norvegicus [Lu 2009]
- A0A0B2PCG9; Glycine soja, Glycine soja 07256 [Chen 2015]
- A0A178V136; Arabidopsis thaliana [Teng 2019]
- inOx1 (Q70GL3); Sporopachydermia lactativora [Kanter 2003]
- MIOX (Q8WN98); Sus scrofa [Tominaga 2016, Sun 2016]
- MIOX (Q8WN98) (SwissProt Accession Code:Q8WN98); Sus scrofa [Arner 2001]
- Miox (Q9QXN4); Rattus norvegicus [Arner 2004, Tominaga 2016]
- Miox (Q9QXN5); Mus musculus, Mus musculus C57BL/6, Mus musculus CD1 [Arner 2004, Moon 2009, Gaut 2014, Liu 2016, Zhan 2015, Tominaga 2016, Tominaga 2019, Teng 2019, Dutta 2017, Zheng 2018]
- MIOX (Q9UGB7); Homo sapiens [Arner 2004, Prabhu 2005, Gaut 2014, Zhan 2015, Tominaga 2016]
- MIOX1 (Q8L799); Arabidopsis thaliana [Chen 2015]
- MIOX2 (O82200), MIOX4 (Q8H1S0), MIOX1 (Q8L799), MIOX5 (Q9FJU4); Arabidopsis thaliana, Arabidopsis thaliana Col-0 [Endres 2009, Siddique 2014b]
- MIOX2 (O82200), MIOX4 (Q8H1S0), MIOX1 (Q8L799), MIOX5 (Q9FJU4) (MIOX2 (O82200): syncytia induced by nematode Heterodera schachtii; MIOX4 (Q8H1S0): syncytia induced by nematode Heterodera schachtii; MIOX1 (Q8L799): syncytia induced by nematode Heterodera schachtii; MIOX5 (Q9FJU4): syncytia induced by nematode Heterodera schachtii); Arabidopsis thaliana [Siddique 2009]
- MIOX4 (Q8H1S0) (ecotype Columbia); Arabidopsis thaliana [Lorence 2004]
- MYCTH_111314 (G2QA66); Thermothelomyces thermophilus, Thermothelomyces thermophilus ATCC 42464 [Teng 2019]
- Os06g0561000 (Q5Z8T3) (var. Nipponbare); Oryza sativa [Shi 2017]
- PAS_chr2-1_0051 (C4QZH8) (i.e. Pichia pastoris); Komagataella phaffii, Komagataella phaffii GS115 [Liu 2016]

Reaction and mechanism:
- myo-Inositol + O2 = D-glucuronate + H2O (mechanism); Sus scrofa [Moskala 1981]
- myo-Inositol + O2 = D-glucuronate + H2O (the N-terminus is important, through coordination of a set of loops covering the active site, in shielding the active site during catalysis. Role of residue K127 in governing the access o the diiron cluster); Homo sapiens [Thorsell 2008]

Natural substrates and products:
- interaction analysis of the enzyme amyoinositol oxygenase (OsMIOX) with PeaT1 elicitor from Alternaria tenuissima by yeast two-hybrid assay and pull-down assay, overview; Oryza sativa [Shi 2017]
- myo-inositol + O2 -> d-glucuronate; Bos taurus [Graham 1985]
- myo-inositol + O2 -> d-glucuronate (major role in pathogenesis of diabetis); Sus scrofa [Arner 2001]
- myo-inositol + O2 -> D-glucuronate + H2O; Mus musculus, Homo sapiens, Mus musculus C57BL/6, Komagataella phaffii, Komagataella phaffii GS115, Oryza sativa, Rattus norvegicus, Sus scrofa, Mus musculus CD1, Arabidopsis thaliana, Arabidopsis thaliana Col-0, Glycine soja, Glycine soja 07256, Triticum aestivum [Gaut 2014, Liu 2016, Shi 2017, Zhan 2015, Tominaga 2016, Sun 2016, Siddique 2014b, Chen 2015, Tominaga 2019, Alok 2020, Teng 2019, Dutta 2017, Deng 2019, Mertoglu 2018, Zheng 2018]
- myo-inositol + O2 -> D-glucuronate + H2O (conversion rate of 91.3%); Thermothelomyces thermophilus, Thermothelomyces thermophilus ATCC 42464 [Teng 2019]
- myo-inositol + O2 => D-glucuronic acid + H2O; Homo sapiens, Arabidopsis thaliana, Sporopachydermia lactativora [Prabhu 2005, Lorence 2004, Kanter 2003]
- myo-inositol + O2 => D-glucuronic acid + H2O (first commited step in myo-inositol catabolism); Mus musculus, Rattus norvegicus, Homo sapiens [Arner 2004]

Substrates and products:
- D-chiro-inositol + O2 -> ?; Mus musculus [Brown 2006b]
- D-chiro-inositol + O2 -> D-glucuronate (much less active with D-chiro-inositol than with myo-inositol); Sus scrofa [Arner 2001]
- myo-inositol + H2O -> D-glucuronate + H2O; Arabidopsis thaliana [Endres 2009]
- myo-inositol + O2 -> D-glucuronate + H2O; Mus musculus, Mammalia, Arabidopsis thaliana [Brown 2006a, Xing 2006b, Kim 2006, Nayak 2005, Xing 2006c, Bollinger 2009, Endres 2009, Zheng 2018]
- myo-inositol + O2 -> D-glucuronate + H2O (highly specific for myo-inositol); Rattus norvegicus, Bos taurus, Sus scrofa [Charalampous 1959, Graham 1985, Reddy 1981c, Naber 1986, Arner 2001]
- myo-inositol + O2 -> D-glucuronic acid + H2O; Rattus norvegicus, Arabidopsis thaliana, Mus musculus [Lu 2009, Siddique 2009, Nayak 2011]
- myo-inositol + O2 -> D-glucuronic acid + H2O (preincubation without substrate for 10 min at 30°C to acitvate the enzyme, assay at pH 8.0, 30°C); Mus musculus [Moon 2009]
- myo-inositol + O2 => D-glucuronate + H2O; Mus musculus, Arabidopsis thaliana [Xing 2006a, Kanter 2005, Brown 2006b]
- myo-inositol + O2 => D-glucuronic acid + H2O; Mus musculus, Rattus norvegicus, Homo sapiens [Arner 2004]

Cofactors:
- flavin (5. 6 mMol per mol of enzyme); Rattus norvegicus [Charalampous 1959]

Metals and ions:
- Fe2+ (1 mM); Mus musculus [Brown 2006a, Brown 2006b]
- Fe2+ (1 mM Fe(II) + 4 mM quinolinate activate to 70% of the Fe(II)/cysteine system, Fe(II) alone causes very little activation, quinolinate gives considerable activation in absence of Fe(II), activation by Fe(II) and quinolinate is very temperature dependent); Rattus norvegicus [Charalampous 1959]
- Fe2+ (1 mM Fe(II) and 2 mM cysteine); Rattus norvegicus, Sus scrofa [Charalampous 1959, Reddy 1981c]
- Fe2+ (1 mM Fe2+ plus 2mM cysteine required); Sus scrofa [Arner 2001]
- Fe2+ (2 mM used in assay conditions); Mus musculus, Thermothelomyces thermophilus, Arabidopsis thaliana [Teng 2019]
- Fe2+ (best activation system); Rattus norvegicus [Charalampous 1959]
- Fe2+ (contains iron most probably in divalent form, enzyme consisting of 16 subunits contains 8 iron atoms per molecule); Rattus norvegicus [Koller 1979]
- Fe2+ (either reagent alone gives very little activation); Sus scrofa [Reddy 1981c]
- Fe2+ (iron protein); Sus scrofa, Rattus norvegicus [Reddy 1981b, Koller 1979]
- Fe2+ (less active preparations: 1.5 atoms of iron per molecule); Sus scrofa [Reddy 1981b]
- Fe2+ (most active preparation: 4 mol of iron per 65000 MW protein); Sus scrofa [Reddy 1981b]
- Fe2+ (no other metal ion can replace Fe(II)); Sus scrofa [Reddy 1981c]
- Fe2+ (nonheme iron enzyme); Sus scrofa [Naber 1986]
- Iron (contains a non-heme dinuclear iron cluster, observations implicate the mixed-valent, diiron-(II/III) form of the enzyme as the active state); Mus musculus [Xing 2006b]
- Iron (diiron cluster); Homo sapiens [Thorsell 2008]
- Iron (dinuclear iron cluster); Mus musculus [Xing 2006a]
- Iron (enzyme contains non-heme iron); Arabidopsis thaliana [Lorence 2004]
- Iron (the mixed-valent, II/III state of iron, rather than the conventional II/II state, activates O2 for D-glucuronate production in the MIOX reaction); Mus musculus [Xing 2006c]
- Iron (uses its dinuclear iron cluster to activate O2 for cleavage of myo-inositol that binds to the mixed-valence diiron center via a bridging alkoxide); Mus musculus [Kim 2006]

Activators (+):
- activation during storage at -20°C for weeks or months; Sus scrofa [Reddy 1981a]
- increased secretion in a dose-dependent manner after high-glucose treatment; Rattus norvegicus [Lu 2009]
- 3-Mercaptopicolinate (activation); Sus scrofa [Reddy 1981a]
- cysteine (1 mM Fe2+ plus 2 mM cysteine required); Sus scrofa [Arner 2001]
- cysteine (DL-penicillamine); Sus scrofa [Reddy 1981c]
- cysteine (L-cysteine can be replaced by D-cysteine); Sus scrofa [Reddy 1981c]
- cysteine (activation); Sus scrofa [Reddy 1981a]
- cysteine (best activation system: 1 mM Fe(II) and 2 mM cysteine); Rattus norvegicus, Sus scrofa [Charalampous 1959, Reddy 1981c]
- cysteine (either reagent alone gives very little activation); Sus scrofa [Reddy 1981c]
- cysteine (or gamma-L-glutamyl-L-cysteine); Sus scrofa [Reddy 1981c]
- D-cysteine (best activation system: 1 mM Fe(II) and 2 mM cysteine, L-cysteine can be replaced by D-cysteine, DL-penicillamine or gamma-L-glutamyl-L-cysteine); Sus scrofa [Reddy 1981c]
- DL-Penicillamine (best activation system: 1 mM Fe(II) and 2 mM cysteine, L-cysteine can be replaced by D-cysteine, DL-penicillamine or gamma-L-glutamyl-L-cysteine); Sus scrofa [Reddy 1981c]
- gamma-L-glutamyl-L-cysteine (best activation system: 1 mM Fe(II) and 2 mM cysteine, L-cysteine can be replaced by D-cysteine, DL-penicillamine or gamma-L-glutamyl-L-cysteine); Sus scrofa [Reddy 1981c]
- L-cysteine; Mus musculus [Xing 2006b]
- L-cysteine (2 mM); Mus musculus [Brown 2006a, Brown 2006b]
- palmitate (concomitant treatment with palmitate/bovine serum albumin and activators of PKA (forskolin), PDK/PI3K (insulin), and PKC (TPA) increase Miox activity. Concomitant treatment with respective inhibitors, i.e. H89 (PKA), wortmannin (PI3K), and calphostin (PKC), reduces the activity below the levels induced by palmitate/bovine serum albumin alone, confirming that fatty acid-induced activity is phosphorylation-dependent); Sus scrofa [Tominaga 2016]
- quinolinate (1 mM Fe(II) + 4 mM quinolinate activates to 70% of the Fe(II)/cysteine system, Fe(II) alone causes very little activation, quinolinate gives considerable activation in absence of Fe(II), activation by Fe(II) and quinolinate is very temperature dependent); Rattus norvegicus [Charalampous 1959]
- quinolinate (activation); Sus scrofa [Reddy 1981a]

Inhibitors (-):
- 1,10-phenanthroline; Sporopachydermia lactativora [Kanter 2003]
- 2,4,6-Tripyridyl-(2)-1,3,5-triazine; Rattus norvegicus [Koller 1979]
- 2-Thenoyltrifluoroacetone (slight); Rattus norvegicus [Charalampous 1959]
- 3-Aminopicolinate; Sus scrofa [Reddy 1981a]
- 5,5'-dithiobis(2-nitrobenzoate); Sus scrofa [Reddy 1981c]
- 6-(4-hydroxy-3,5-dimethoxyphenyl)-4,8-dihydronaphthalene-1,3,8-triol (docking energy level (Kcal/mol): -6.9602); Homo sapiens [Senthilraja 2013]
- 8-hydroxyquinoline; Rattus norvegicus, Sus scrofa [Charalampous 1959, Reddy 1981c]
- ADP; Sus scrofa [Reddy 1981c]
- ADP (slight); Rattus norvegicus [Charalampous 1959]
- Ag+; Rattus norvegicus [Charalampous 1959]
- alpha,alpha'-bipyridine; Sus scrofa [Reddy 1981c]
- alpha-ketoglutarate; Sus scrofa [Reddy 1981c]
- AMP; Rattus norvegicus [Charalampous 1959]
- arsenite; Rattus norvegicus [Charalampous 1959]
- ascochitine (docking energy level (Kcal/mol): -9.5382); Homo sapiens [Senthilraja 2013]
- ATP; Rattus norvegicus, Sus scrofa [Charalampous 1959, Reddy 1981c]
- azide; Rattus norvegicus, Sus scrofa [Charalampous 1959, Reddy 1981c]
- Barbital; Sus scrofa [Reddy 1981c]
- CTP; Rattus norvegicus [Charalampous 1959]
- Cu2+; Rattus norvegicus, Sus scrofa [Charalampous 1959, Reddy 1981c]
- cyanide; Rattus norvegicus, Sus scrofa [Charalampous 1959, Reddy 1981c]
- D-glucarate (a MIOX inhibitor); Homo sapiens [Zhan 2015]
- D-glucarate (a MIOX inhibitor, D-glucarate normalizes reduced autophagy and mitophagy in tubules of STZ-induced diabetic mice); Mus musculus [Zhan 2015]
- D-Glucodialdehyde (weak); Sus scrofa [Naber 1986]
- diethyldithiocarbamate; Sus scrofa [Reddy 1981c]
- EDTA; Sus scrofa [Reddy 1981c]
- Epi-Inositol; Sus scrofa [Naber 1986]
- FAD; Rattus norvegicus [Charalampous 1959]
- Fe3+; Sus scrofa [Reddy 1981c]
- ferricyanide; Sus scrofa [Reddy 1981c]
- ferrocyanide; Sus scrofa [Reddy 1981c]
- Furoylthiofluoroacetone (slight); Rattus norvegicus [Charalampous 1959]
- glyoxylate; Sus scrofa [Reddy 1981c]
- GTP; Rattus norvegicus, Sus scrofa [Charalampous 1959, Reddy 1981c]
- H2O2; Sus scrofa [Reddy 1981c, Naber 1986]
- heritonin (docking energy level (Kcal/mol): -10.4072); Homo sapiens [Senthilraja 2013]
- Hg2+; Rattus norvegicus, Sus scrofa [Charalampous 1959, Reddy 1981c]
- hydroxylamine; Rattus norvegicus [Charalampous 1959]
- iodoacetate; Rattus norvegicus, Sus scrofa [Charalampous 1959, Reddy 1981c]
- menadione; Rattus norvegicus [Charalampous 1959]
- myo-Inosose-1; Sus scrofa [Naber 1986]
- N-ethylmaleimide (slight); Sus scrofa [Reddy 1981c]
- NAD+; Rattus norvegicus [Charalampous 1959]
- NADP+; Rattus norvegicus [Charalampous 1959]
- o-phenanthroline; Rattus norvegicus, Sus scrofa [Koller 1979, Reddy 1981c]
- o-phenanthroline (slight); Rattus norvegicus [Charalampous 1959]
- oxalacetate; Sus scrofa [Reddy 1981c]
- oxalate; Sus scrofa [Reddy 1981c]
- p-chloromercuribenzoate; Rattus norvegicus, Sus scrofa, Sporopachydermia lactativora [Charalampous 1959, Reddy 1981c, Kanter 2003]
- Phenobarbital; Sus scrofa [Reddy 1981c]
- Phenylmercuric nitrate; Rattus norvegicus [Charalampous 1959]
- pyruvate; Sus scrofa [Reddy 1981c]
- Quinacrine hydrochloride (slight); Rattus norvegicus [Charalampous 1959]
- riboflavin phosphate; Rattus norvegicus [Charalampous 1959]
- Sodium borohydride; Sus scrofa [Reddy 1981c]
- stigmasterol (docking energy level (Kcal/mol): -14.589); Homo sapiens [Senthilraja 2013]
- taraxasterol (docking energy level (Kcal/mol): -14.8894); Homo sapiens [Senthilraja 2013]
- tetrahydrofolic acid; Rattus norvegicus [Charalampous 1959]
- tretinoin (docking energy level (Kcal/mol): -12.1034); Homo sapiens [Senthilraja 2013]
- UDP; Sus scrofa [Reddy 1981c]
- Uridine diphosphoglucose; Rattus norvegicus [Charalampous 1959]
- UTP; Rattus norvegicus, Sus scrofa [Charalampous 1959, Reddy 1981c]
- xanthurenic acid; Sus scrofa [Reddy 1981c]

Ki:
- 0.01 mM for p-chloromercuribenzoate; Sporopachydermia lactativora [Kanter 2003]
- 0.02 mM for 1,10-phenanthroline; Sporopachydermia lactativora [Kanter 2003]

KM:
- 0.0095 mM for O2; Rattus norvegicus [Koller 1979]
- 0.06 mM for O2 (30°C, pH 6.5); Sporopachydermia lactativora [Kanter 2003]
- 0.2 mM for Inositol (with Fe(II) and quinolinic acid as activators); Sus scrofa [Reddy 1981c]
- 14.6 mM for myo-inositol (MIOX activity present in peak 2 of hydrophobic-interaction chromatography on Resource-PHE column); Rattus norvegicus [Arner 2004]
- 22.1 mM for Inositol; Rattus norvegicus [Charalampous 1959]
- 24.7 mM for myo-inositol (MIOX activity present in peak 2 of hydrophobic-interaction chromatography on Resource-PHE column); Mus musculus [Arner 2004]
- 3.3 mM for myo-inositol (MIOX activity present in peak 1 of hydrophobic-interaction chromatography on Resource-PHE column); Mus musculus [Arner 2004]
- 3.5 mM for myo-inositol (MIOX activity present in peak 3 of hydrophobic-interaction chromatography on Resource-PHE column); Homo sapiens [Arner 2004]
- 45 mM for myo-inositol; Rattus norvegicus [Koller 1979]
- 5 mM for Inositol; Sus scrofa [Naber 1986]
- 5 mM for Inositol (with Fe(II) and L-cysteine as activators); Sus scrofa [Reddy 1981c]
- 5 mM for myo-inositol (30°C, pH 6.5); Sporopachydermia lactativora [Kanter 2003]
- 5.8 mM for myo-inositol (MIOX activity present in peak 1 of hydrophobic-interaction chromatography on Resource-PHE column); Homo sapiens [Arner 2004]
- 5.9 mM for myo-inositol (with Fe(2+) and L-cysteine as activators); Sus scrofa [Arner 2001]
- 8.8 mM for myo-inositol (MIOX activity present in peak 3 of hydrophobic-interaction chromatography on Resource-PHE column); Mus musculus [Arner 2004]

kcat:
- 0.183 s-1 for myo-inositol (with Fe(2+) and L-cysteine as activators); Sus scrofa [Arner 2001]
- 7.22 s-1 for Inositol; Rattus norvegicus [Charalampous 1959]

Specific activity:
- 0.005 µmol/min/mg (culture condition: 1 day, 30°C); Mus musculus [Moon 2009]
- 0.008 µmol/min/mg (culture condition: 2 day, 30°C); Mus musculus [Moon 2009]
- 0.01 µmol/min/mg (culture condition: 3 day, 30°C); Mus musculus [Moon 2009]
- 0.015 µmol/min/mg (culture condition: 12 h, without supplementation of myo-inositol); Mus musculus [Moon 2009]
- 0.028 µmol/min/mg (culture condition: without supplementation of myo-inositol); Mus musculus [Moon 2009]
- 0.042 µmol/min/mg (culture condition: 12 h, supplementation with 60 mM myo-inositol, 1 mM Fe(NH4)2(SO4)2, 2 mM L-cysteine); Mus musculus [Moon 2009]
- 0.076 µmol/min/mg (culture condition: 12 h, supplementation with 60 mM myo-inositol); Mus musculus [Moon 2009]
- 0.18 µmol/min/mg (culture condition: 6 h, supplementation with 60 mM myo-inositol, 1 mM Fe(NH4)2(SO4)2, 2 mM L-cysteine); Mus musculus [Moon 2009]
- 0.43 µmol/min/mg (culture condition: 6 h, supplementation with 60 mM myo-inositol); Mus musculus [Moon 2009]
- 2.17 µmol/min/mg; Arabidopsis thaliana [Lorence 2004]
- 4.9 µmol/min/mg (at pH 7.0 and 37°C); Arabidopsis thaliana [Teng 2019]
- 5 µmol/min/mg (at pH 7.0 and 37°C); Mus musculus [Teng 2019]
- 5.1 µmol/min/mg (at pH 7.0 and 37°C); Thermothelomyces thermophilus [Teng 2019]

Function:
- increase in MIOX enzyme activity is in proportion to serum glucose concentrations and may be responsible for the myo-inositol depletion found in the type I diabetes mellitus complications, detailed phenotype analysis of 130 Caucasian patients, overview; Homo sapiens [Yang 2010]
- evolution (MIOX proteins are highly conserved and present in nearly all eukaryotes); Glycine soja [Chen 2015]
- malfunction (a quadruple (miox1/2/4/5) mutant that incorporates T-DNA insertions in all four MIOX genes is generated. This mutant shows a severe reduction in transcripts for all four MIOX genes. The quadruple myo-inositol oxygenase mutant shows a significant reduction in susceptibility to Heterodera schachtii, and syncytia have elevated myo-inositol and galactinol levels and an elevated expression level of the antimicrobial thionin gene Thi2.1); Arabidopsis thaliana [Siddique 2014a]
- malfunction (following increased expression of MIOX in tubular cells under high glucose ambience, there is an accentuated perturbation in cellular redox and mitochondrial homeostasis, leading to cellular apoptosis. In addition, there is an increased synthesis of extracellular matrix proteins, reflective of tubulo-interstitial injury in diabetic nephropathy); Sus scrofa [Sun 2016]
- malfunction (increased expression in diabetic kidneys may contribute to tubulointerstitial injury and development of diabetic nephropathy); Rattus norvegicus [Lu 2009]
- malfunction (loss-of-function mutants in MIOX genes contain alterations in myo-inositol levels and growth changes in the root); Arabidopsis thaliana [Alford 2012]
- malfunction (loss-of-function mutants in MIOX genes contain alterations in myo-inositol levels and growth changes in the root. Miox2 mutants can be complemented with a MIOX2:green fluorescent protein fusion); Arabidopsis thaliana [Alford 2012]
- malfunction (the T-DNA insertion mutant atmiox1 is sensitive to alkaline stress, the phenotype can be complemented by expression of Glycine soja MIOX1 under constitutive CaMV35S promoter control); Arabidopsis thaliana [Chen 2015]
- malfunction (the quadruple myo-inositol oxygenase mutant shows a significant reduction in susceptibility to Heterodera schachtii, and syncytia have elevated myo-inositol and galactinol levels and an elevated expression level of the antimicrobial thionin gene Thi2.1. This reduction in susceptibility can also be achieved by exogenous application of galactinol to wild-type seedlings. Except for MIOX2, transcripts for the other three MIOX genes are still detected at a level of 2-14% of their abundance in the wild-type, the mutant does not show any visible phenotype and produced viable pollen, but the incorporation of myo-inositol-derived sugars into cell walls is strongly inhibited by over 90% with no change in the ultrastructure of syncytial cell walls); Arabidopsis thaliana [Siddique 2014b]
- malfunction (under high-glucose ambience, MIOX overexpression accentuates redox imbalance, perturbed NAD+/NADH ratios, increased ROS generation, depleted reduced glutathione, reduced GSH/GSSG ratio, and enhanced adaptive changes in the profile of the antioxidant defense system. These changes are also accompanied by mitochondrial dysfunctions, DNA damage and induction of apoptosis, accentuated activity of profibrogenic cytokine, and expression of fibronectin, the latter two being the major hallmarks of diabetic nephropathy. These perturbations are largely blocked by various reactive oxygen species inhibitors (Mito Q, diphenyleneiodonium chloride, and N-acetylcysteine) and MIOX/NOX4 siRNA); Sus scrofa [Sun 2016]
- malfunction (upregulation of MIOX accompanied by mitochondrial fragmentation and depolarization, inhibition of autophagy/mitophagy, and altered expression of mitochondrial dynamic and mitophagic proteins under high-glucose ambience. Additionally, dysfunctional mitochondria accumulate in the cytoplasm. Decreasing the expression of MIOX under high-glucose ambience increases PTEN-induced putative kinase 1 expression and the dependent mitofusin-2-Parkin interaction. Overexpression of MIOX in the cells enhances the effects of high-glucose, whereas MIOX siRNA or D-glucarate, an inhibitor of MIOX, partially reverse these perturbations); Homo sapiens [Zhan 2015]
- malfunction (upregulation of MIOX accompanied by mitochondrial fragmentation and depolarization, inhibition of autophagy/mitophagy, and altered expression of mitochondrial dynamic and mitophagic proteins under high-glucose ambience. Additionally, dysfunctional mitochondria accumulate in the cytoplasm. Decreasing the expression of MIOX under high-glucose ambience increases PTEN-induced putative kinase 1 expression and the dependent mitofusin-2-Parkin interaction. Overexpression of MIOX in the cells enhances the effects of high-glucose, whereas MIOX siRNA or D-glucarate, an inhibitor of MIOX, partially reverse these perturbations, D-glucarate normalizes reduced autophagy and mitophagy in tubules of STZ-induced diabetic mice); Mus musculus [Zhan 2015]
- metabolism (MIOX is the first and rate-limiting enzyme in myo-inositol metabolism pathway); Homo sapiens [Yang 2010]
- metabolism (a mechanism links MIOX to impaired mitochondrial quality control during tubular injury in the pathogenesis of diabetic kidney disease); Mus musculus, Homo sapiens [Zhan 2015]
- metabolism (the enzyme is important in the glucaric acid synthetic pathway); Mus musculus, Komagataella phaffii [Liu 2016]
- physiological function (MIOX is a renal specific, proximal tubule protein that is increased in plasma ofanimals and critically ill patients with acute kidney injury, AKI. MIOX preceds the elevation in SCr by approximately two days in human patients); Homo sapiens [Gaut 2014]
- physiological function (biological production of glucaric acid); Mus musculus [Moon 2009]
- physiological function (control level of myoinositol, no influence on ascorbic acid); Arabidopsis thaliana [Endres 2009]
- physiological function (enzyme overexpression accentuates the cellular injury related to endoplasmic reticulum stress and accentuates tunicamycin-induced generation of reactive oxygen species); Homo sapiens, Sus scrofa, Mus musculus [Tominaga 2019]
- physiological function (enzyme overexpression exacerbates cisplatin-induced acute kidney injury by accentuating renal tubular cell apoptosis and modulating the expression of inflammatory cytokines); Mus musculus [Dutta 2017]
- physiological function (ferroptosis, an integral process in the pathogenesis of cisplatin-induced acute kidney injury, is modulated by the expression profile of the enzyme. Overexpression of the enzyme promotes cisplatin-induced cell death and RSL3-induced ferroptosis in HK-2 cells); Homo sapiens [Deng 2019]
- physiological function (kidney-specific expression of myo-inositol oxygenase in acute kidney injury); Mus musculus [Gaut 2014]
- physiological function (myo-inositol oxygenase (MIOX) is a tubular enzyme that catabolizes myo-inositol to D-glucuronate via the glucuronate-xylulose pathway); Sus scrofa [Sun 2016]
- physiological function (myo-inositol oxygenase (MIOX) is a tubular-specific enzyme, that modulates redox imbalance and apoptosis in tubular cells in diabetes, role of MIOX in perturbation of mitochondrial quality control, including mitochondrial dynamics and autophagy/mitophagy, under high-glucose ambience or a diabetic state, overview); Mus musculus, Homo sapiens [Zhan 2015]

References:
[Charalampous 1959] Charalampous, F.C. Biochemical studies on inositol. V. Purification and properties of the enzyme that cleaves inositol to D-glucuronic acid (1959), J. Biol. Chem., 234, 220-227.
[Moskala 1981] Moskala, R.; Reddy, C.C.; Minard, R.D.; Hamilton, G.A. An oxygen-18 tracer investigation of the mechanism of myo-inositol oxygenase (1981), Biochem. Biophys. Res. Commun., 99, 107-113.
[Reddy 1981a] Reddy, C.C.; Hamilton, G.A. Activation of homogeneous preparations of hog kidney myo-inositol oxygenase by quinolinic acid and ferrous ions (1981), Biochem. Biophys. Res. Commun., 100, 1389-1395.
[Reddy 1981b] Reddy, C.C.; Swan, J.S.; Hamilton, G.A. myo-Inositol oxygenase from hog kidney. I. Purification and characterization of the oxygenase and of an enzyme complex containing the oxygenase and D-glucuronate reductase (1981), J. Biol. Chem., 156, 8510-8518.
[Koller 1979] Koller, F.; Hoffmann-Ostenhof, O. myo-Inositol oxygenase from rat kidneys. I: Purification by affinity chromatography; physical and catalytic properties (1979), Hoppe-Seyler's Z. Physiol. Chem., 360, 507-513.
[Koller 1984] Koller, F.; Koller, E. Affinity chromatography of myo-inositol oxygenase from rat kidney by means of an insoluble D-galacto-hexodialdose derivative (1984), J. Chromatogr., 283, 191-197.
[Graham 1985] Graham, M.N.; Mantle, T.J. Partial purification of myo-inositol oxygenase from ox kidney by using phenyl-Sepharose (1985), Biochem. Soc. Trans., 13, 481.
[Koller 1990] Koller, F.; Koller, E. myo-inositol oxygenase from rat kidneys. Substrate-dependent oligomerization (1990), Eur. J. Biochem., 193, 421-427.
[Reddy 1981c] Reddy, C.C.; Pierzchala, P.A.; Hamilton, G.A. myo-Inositol oxygenase from hog kidney. II. Catalytic properties of the homogeneous enzyme (1981), J. Biol. Chem., 256, 8519-8524.
[Naber 1986] Naber, N.I.; Swan, J.S.; Hamilton, G.A. L-myo-Inosose-1 as a probable intermediate in the reaction catalyzed by myo-inositol oxygenase (1986), Biochemistry, 25, 7201-7207.
[Arner 2001] Arner, R.J.; Prabhu, K.S.; Thompson, J.T.; Hildenbrandt, G.R.; Liken, A.D.; Reddy, C.C. myo-Inositol oxygenase: molecular cloning and expression of a unique enzyme that oxidizes myo-inositol and D-chiro-inositol (2001), Biochem. J., 360, 313-320.
[Arner 2004] Arner, R.J.; Prabhu, K.S.; Reddy, C.C. Molecular cloning, expression, and characterization of myo-inositol oxygenase from mouse, rat, and human kidney (2004), Biochem. Biophys. Res. Commun., 324, 1386-1392.
[Prabhu 2005] Prabhu, K.S.; Arner, R.J.; Vunta, H.; Reddy, C.C. Up-regulation of human myo-inositol oxygenase by hyperosmotic stress in renal proximal tubular epithelial cells (2005), J. Biol. Chem., 280, 19895-19901.
[Lorence 2004] Lorence, A.; Chevone, B.I.; Mendes, P.; Nessler, C.L. myo-Inositol oxygenase offers a possible entry point into plant ascorbate biosynthesis (2004), Plant Physiol., 134, 1200-1205.
[Kanter 2003] Kanter, U.; Becker, M.; Friauf, E.; Tenhaken, R. Purification, characterization and functional cloning of inositol oxygenase from Cryptococcus (2003), Yeast, 20, 1317-1329.
[Brown 2006a] Brown, P.M.; Caradoc-Davies, T.T.; Dickson, J.M.; Cooper, G.J.; Loomes, K.M.; Baker, E.N. Purification, crystallization and preliminary crystallographic analysis of mouse myo-inositol oxygenase (2006), Acta Crystallogr. Sect. F, F62, 811-813.
[Arner 2006] Arner, R.J.; Prabhu, K.S.; Krishnan, V.; Johnson, M.C.; Reddy, C.C. Expression of myo-inositol oxygenase in tissues susceptible to diabetic complications (2006), Biochem. Biophys. Res. Commun., 339, 816-820.
[Xing 2006a] Xing, G.; Hoffart, L.M.; Diao, Y.; Prabhu, K.S.; Arner, R.J.; Reddy, C.C.; Krebs, C.; Bollinger, J.M. A coupled dinuclear iron cluster that is perturbed by substrate binding in myo-inositol oxygenase (2006), Biochemistry, 45, 5393-5401.
[Xing 2006b] Xing, G.; Barr, E.W.; Diao, Y.; Hoffart, L.M.; Prabhu, K.S.; Arner, R.J.; Reddy, C.C.; Krebs, C.; Bollinger, J.M. Oxygen activation by a mixed-valent, diiron(II/III) cluster in the glycol cleavage reaction catalyzed by myo-inositol oxygenase (2006), Biochemistry, 45, 5402-5412.
[Kim 2006] Kim, S.H.; Xing, G.; Bollinger, J.M.; Krebs, C.; Hoffman, B.M. Demonstration by 2H ENDOR spectroscopy that myo-inositol binds via an alkoxide bridge to the mixed-valent diiron center of myo-inositol oxygenase (2006), J. Am. Chem. Soc., 128, 10374-10375.
[Kanter 2005] Kanter, U.; Usadel, B.; Guerineau, F.; Li, Y.; Pauly, M.; Tenhaken, R. The inositol oxygenase gene family of Arabidopsis is involved in the biosynthesis of nucleotide sugar precursors for cell-wall matrix polysaccharides (2005), Planta, 221, 243-254.
[Nayak 2005] Nayak, B.; Xie, P.; Akagi, S.; Yang, Q.; Sun, L.; Wada, J.; Thakur, A.; Danesh, F.R.; Chugh, S.S.; Kanwar, Y.S. Modulation of renal-specific oxidoreductase/myo-inositol oxygenase by high-glucose ambience (2005), Proc. Natl. Acad. Sci. USA, 102, 17952-17957.
[Brown 2006b] Brown, P.M.; Caradoc-Davies, T.T.; Dickson, J.M.; Cooper, G.J.; Loomes, K.M.; Baker, E.N. Crystal structure of a substrate complex of myo-inositol oxygenase, a di-iron oxygenase with a key role in inositol metabolism (2006), Proc. Natl. Acad. Sci. USA, 103, 15032-15037.
[Xing 2006c] Xing, G.; Diao, Y.; Hoffart, L.M.; Barr, E.W.; Prabhu, K.S.; Arner, R.J.; Reddy, C.C.; Krebs, C.; Bollinger, J.M. Evidence for C-H cleavage by an iron-superoxide complex in the glycol cleavage reaction catalyzed by myo-inositol oxygenase (2006), Proc. Natl. Acad. Sci. USA, 103, 6130-6135.
[Thorsell 2008] Thorsell, A.G.; Persson, C.; Voevodskaya, N.; Busam, R.D.; Hammarstroem, M.; Graeslund, S.; Graeslund, A.; Hallberg, B.M. Structural and biophysical characterization of human myo-inositol oxygenase (2008), J. Biol. Chem., 283, 15209-15216.
[Moon 2009] Moon, T.S.; Yoon, S.H.; Lanza, A.M.; Roy-Mayhew, J.D.; Prather, K.L. Production of glucaric acid from a synthetic pathway in recombinant Escherichia coli (2009), Appl. Environ. Microbiol., 75, 589-595.
[Bollinger 2009] Bollinger, J.M.; Diao, Y.; Matthews, M.L.; Xing, G.; Krebs, C. myo-Inositol oxygenase: a radical new pathway for O(2) and C-H activation at a nonheme diiron cluster (2009), Dalton Trans., 2009, 905-914.
[Lu 2009] Lu, Y.; Liu, C.; Miao, X.; Xu, K.; Wu, X.; Liu, C. Increased expression of myo-inositol oxygenase is involved in the tubulointerstitial injury of diabetic nephropathy (2009), Exp. Clin. Endocrinol. Diabetes, 117, 257-265.
[Siddique 2009] Siddique, S.; Endres, S.; Atkins, J.M.; Szakasits, D.; Wieczorek, K.; Hofmann, J.; Blaukopf, C.; Urwin, P.E.; Tenhaken, R.; Grundler, F.M.; Kreil, D.P.; Bohlmann, H. Myo-inositol oxygenase genes are involved in the development of syncytia induced by Heterodera schachtii in Arabidopsis roots (2009), New Phytol., 184, 457-472.
[Endres 2009] Endres, S.; Tenhaken, R. Myoinositol oxygenase controls the level of myoinositol in Arabidopsis, but does not increase ascorbic acid (2009), Plant Physiol., 149, 1042-1049.
[Yang 2010] Yang, B.; Hodgkinson, A.; Millward, B.; Demaine, A. Polymorphisms of myo-inositol oxygenase gene are associated with type 1 diabetes mellitus (2010), J. Diabetes Complicat., 24, 404-408.
[Alford 2012] Alford, S.R.; Rangarajan, P.; Williams, P.; Gillaspy, G.E. myo-Inositol oxygenase is required for responses to low energy conditions in Arabidopsis thaliana (2012), Front. Plant Sci., 3, 69.
[Senthilraja 2013] Senthilraja, P.; Paul Aime, N.; Manikandaprabhu, S.; Prakash, M. Computational screening and docking analysis of natural compounds derived from mangrove plant against type-2 diabetes, myo-inositol oxygenase enzyme (MIOX) (2013), Int. J. Pharm. Sci. Rev. Res., 20, 158-161.
[Nayak 2011] Nayak, B.; Kondeti, V.K.; Xie, P.; Lin, S.; Viswakarma, N.; Raparia, K.; Kanwar, Y.S. Transcriptional and post-translational modulation of myo-inositol oxygenase by high glucose and related pathobiological stresses (2011), J. Biol. Chem., 286, 27594-27611.
[Siddique 2014a] Siddique, S.; Endres, S.; Sobczak, M.; Radakovic, Z.; Fragner, L.; Grundler, F.; Weckwerth, W.; Tenhaken, R.; Bohlmann, H. Myo-inositol oxygenase is important for the removal of excess myo-inositol from syncytia induced by Heterodera schachtii in Arabidopsis roots (2014), New Phytol., 201, 476-85.
[Gaut 2014] Gaut, J.P.; Crimmins, D.L.; Ohlendorf, M.F.; Lockwood, C.M.; Griest, T.A.; Brada, N.A.; Hoshi, M.; Sato, B.; Hotchkiss, R.S.; Jain, S.; Ladenson, J.H. Development of an immunoassay for the kidney-specific protein myo-inositol oxygenase, a potential biomarker of acute kidney injury (2014), Clin. Chem., 60, 747-757 .
[Liu 2016] Liu, Y.; Gong, X.; Wang, C.; Du, G.; Chen, J.; Kang, Z. Production of glucaric acid from myo-inositol in engineered Pichia pastoris (2016), Enzyme Microb. Technol., 91, 8-16 .
[Shi 2017] Shi, F.; Dong, Y.; Zhang, Y.; Yang, X.; Qiu, D. Overexpression of the PeaT1 elicitor gene from Alternaria tenuissima improves drought tolerance in rice plants via interaction with a myo-inositol oxygenase (2017), Front. Plant Sci., 8, 970 .
[Zhan 2015] Zhan, M.; Usman, I.M.; Sun, L.; Kanwar, Y.S. Disruption of renal tubular mitochondrial quality control by myo-inositol oxygenase in diabetic kidney disease (2015), J. Am. Soc. Nephrol., 26, 1304-1321 .
[Tominaga 2016] Tominaga, T.; Dutta, R.K.; Joladarashi, D.; Doi, T.; Reddy, J.K.; Kanwar, Y.S. Transcriptional and translational modulation of myo-inositol oxygenase (Miox) by fatty acids implications in renal tubular injury induced in obesity and diabetes (2016), J. Biol. Chem., 291, 1348-1367 .
[Sun 2016] Sun, L.; Dutta, R.K.; Xie, P.; Kanwar, Y.S. myo-Inositol oxygenase overexpression accentuates generation of reactive oxygen species and exacerbates cellular injury following high glucose ambience a new mechanism relevant to the pathogenesis of diabetic nephropathy (2016), J. Biol. Chem., 291, 5688-5707 .
[Siddique 2014b] Siddique, S.; Endres, S.; Sobczak, M.; Radakovic, Z.; Fragner, L.; Grundler, F.; Weckwerth, W.; Tenhaken, R.; Bohlmann, H. Myo-inositol oxygenase is important for the removal of excess myo-inositol from syncytia induced by Heterodera schachtii in Arabidopsis roots (2014), New Phytol., 201, 476-485 .
[Chen 2015] Chen, C.; Sun, X.; Duanmu, H.; Yu, Y.; Liu, A.; Xiao, J.; Zhu, Y. Ectopic expression of a Glycine soja myo-inositol oxygenase gene (GsMIOX1a) in Arabidopsis enhances tolerance to alkaline stress (2015), PLoS ONE, 10, e0129998 .
[Tominaga 2019] Tominaga, T.; Sharma, I.; Fujita, Y.; Doi, T.; Wallner, A.K.; Kanwar, Y.S. Myo-inositol oxygenase accentuates renal tubular injury initiated by endoplasmic reticulum stress (2019), Am. J. Physiol. Renal Physiol., 316, F301-F315 .
[Alok 2020] Alok, A.; Kaur, J.; Tiwari, S. Functional characterization of wheat myo-inositol oxygenase promoter under different abiotic stress conditions in Arabidopsis thaliana (2020), Biotechnol. Lett., 42, 2035-2047 .
[Teng 2019] Teng, F.; You, R.; Hu, M.; Liu, W.; Wang, L.; Tao, Y. Production of D-glucuronic acid from myo-inositol using Escherichia coli whole-cell biocatalyst overexpressing a novel myo-inositol oxygenase from Thermothelomyces thermophile (2019), Enzyme Microb. Technol., 127, 70-74 .
[Dutta 2017] Dutta, R.K.; Kondeti, V.K.; Sharma, I.; Chandel, N.S.; Quaggin, S.E.; Kanwar, Y.S. Beneficial effects of myo-inositol oxygenase deficiency in cisplatin-induced AKI (2017), J. Am. Soc. Nephrol., 28, 1421-1436. .
[Deng 2019] Deng, F.; Sharma, I.; Dai, Y.; Yang, M.; Kanwar, Y.S. Myo-inositol oxygenase expression profile modulates pathogenic ferroptosis in the renal proximal tubule (2019), J. Clin. Invest., 129, 5033-5049 .
[Mertoglu 2018] Mertoglu, C.; Gunay, M.; Gurel, A.; Gungor, M. Myo-inositol oxygenase as a novel marker in the diagnosis of acute kidney injury (2018), J. Med. Biochem., 37, 1-6. .
[Zheng 2018] Zheng, S.; Hou, J.; Zhou, Y.; Fang, H.; Wang, T.T.; Liu, F.; Wang, F.S.; Sheng, J.Z. One-pot two-strain system based on glucaric acid biosensor for rapid screening of myo-inositol oxygenase mutations and glucaric acid production in recombinant cells (2018), Metab. Eng., 49, 212-219 .